EutR regulon
Silicibacter TM1040, RegPrecise 3

Biological process: Ectoine utilization
Regulator family: GntR/MocR
Regulator locus tag: TM1040_1386
Regulog: EutR - Rhodobacterales
Regulator type: Transcription factor
Size: 1 genes in 1 operons
Method: comparative genomics reconstruction; positions are relative to the first gene's start codon

Regulated operons:
Operon eutR
  Sites: TTTGTATT-(0)-GATGCAAT at -78 (score 6.1); CATGTATT-(1)-AATACAAA at -49 (score 5.3); ATTGTGAT-(1)-GGTACAAT at -6 (score 6.8)
  eutR (TM1040_1386): Ectoine utilization regulator, GntR/MocR family
